Glycine, serine and threonine metabolism in Ogataea polymorpha
Subsystem of hanpo-GEM, a genome-scale metabolic model of Ogataea polymorpha. It holds 37 reactions and 45 genes.

1. 4-hydroxy-L-threonine synthase (r_0069), EC 4.2.3.1
   4-(phosphonooxy)-L-threonine + H2O -> 4-hydroxy-L-threonine + phosphate  (cytoplasm)
   Genes: Hanpo2_15166
   Evidence: PMID 8082795

2. alanine glyoxylate aminotransferase (r_0156), EC 2.6.1.44
   glyoxylate + L-alanine -> L-glycine + pyruvate  (cytoplasm)
   Genes: Hanpo2_99179

3. glycine hydroxymethyltransferase (r_0502), EC 2.1.2.1
   L-serine + THF <-> 5,10-methylenetetrahydrofolate + H2O + L-glycine  (cytoplasm)
   Genes: Hanpo2_16103 or Hanpo2_24994
   Evidence: PMID 8852837

4. aspartate kinase (r_0215), EC 2.7.2.4
   ATP + L-aspartate -> 4-phospho-L-aspartate + ADP  (cytoplasm)
   Genes: Hanpo2_76258
   Evidence: PMID 9315655

5. aspartate-semialdehyde dehydrogenase (r_0219), EC 1.2.1.11
   4-phospho-L-aspartate + H+ + NADPH -> L-aspartate 4-semialdehyde + NADP(+) + phosphate  (cytoplasm)
   Genes: Hanpo2_17263
   Evidence: PMID 2570346

6. homoserine dehydrogenase (NADH) (r_0546), EC 1.1.1.3
   H+ + L-aspartate 4-semialdehyde + NADH -> L-homoserine + NAD  (cytoplasm)
   Genes: Hanpo2_15378
   Evidence: PMID 8500624, 11341914

7. homoserine kinase (r_0548), EC 2.7.1.39
   ATP + L-homoserine -> ADP + H+ + O-phospho-L-homoserine  (cytoplasm)
   Genes: Hanpo2_74411
   Evidence: PMID 8973190

8. threonine synthase (r_1041), EC 4.2.3.1
   H2O + O-phospho-L-homoserine -> L-threonine + phosphate  (cytoplasm)
   Genes: Hanpo2_15166
   Evidence: PMID 8082795

9. threonine aldolase (r_1040), EC 4.1.2.48
   L-threonine -> acetaldehyde + L-glycine  (cytoplasm)
   Genes: Hanpo2_16983 or Hanpo2_45989
   Evidence: PMID 9151955

10. homoserine dehydrogenase (NADP) (r_0547), EC 1.1.1.3
   H+ + L-aspartate 4-semialdehyde + NADPH -> L-homoserine + NADP(+)  (cytoplasm)
   Genes: Hanpo2_15378
   Evidence: PMID 8500624

11. L-allo-threonine dehydrogenase (r_0676), EC 1.1.1.381
   L-allothreonine + NADP(+) <-> H+ + L-2-amino-3-oxobutanoate + NADPH  (cytoplasm)
   Genes: Hanpo2_10145 or Hanpo2_16782 or Hanpo2_24623 or Hanpo2_50649 or Hanpo2_51399 or Hanpo2_52588 or Hanpo2_83819
   Evidence: PMID 12535615

12. L-serine dehydrogenase (r_0690), EC 1.1.1.381
   L-serine + NADP(+) -> H+ + L-alpha-formylglycine + NADPH  (cytoplasm)
   Genes: Hanpo2_10145 or Hanpo2_16782 or Hanpo2_24623 or Hanpo2_50649 or Hanpo2_51399 or Hanpo2_52588 or Hanpo2_83819
   Evidence: PMID 12535615

13. diphosphoglyceromutase (r_0356), EC 5.4.2.11
   1,3-bisphospho-D-glycerate <-> 2,3-bisphospho-D-glyceric acid + H+  (cytoplasm)
   Genes: Hanpo2_11645 or Hanpo2_82924 or OLD_rhto_RHTO_04793
   Evidence: PMID 6313356

14. glycine hydroxymethyltransferase (r_0503), EC 2.1.2.1
   L-serine + THF <-> 5,10-methylenetetrahydrofolate + H2O + L-glycine  (mitochondrion)
   Genes: Hanpo2_16103 or Hanpo2_24994
   Evidence: PMID 22672422, 8852837

15. 5-aminolevulinate synthase (r_0081), EC 2.3.1.37
   H+ + L-glycine + succinyl-CoA -> 5-aminolevulinate + carbon dioxide + coenzyme A  (mitochondrion)
   Genes: Hanpo2_17147

16. glycine cleavage system (r_0501), EC 1.4.4.2, 1.8.1.4, 2.1.2.10
   L-glycine + NAD + THF -> 5,10-methylenetetrahydrofolate + ammonium + carbon dioxide + NADH  (mitochondrion)
   Genes: OLD_sce_YAL044C and Hanpo2_15592 and Hanpo2_91309 and Hanpo2_15589

17. glycine-cleavage complex (lipoamide) (r_0504), EC 1.4.4.2, 1.8.1.4, 2.1.2.10
   H+ + L-glycine + lipoamide -> carbon dioxide + S(8)-aminomethyldihydrolipoamide  (mitochondrion)
   Genes: OLD_sce_YAL044C and Hanpo2_15592 and Hanpo2_91309 and Hanpo2_15589

18. glycine-cleavage system (lipoamide) (r_0509), EC 1.4.4.2, 1.8.1.4, 2.1.2.10
   S(8)-aminomethyldihydrolipoamide + THF -> 5,10-methylenetetrahydrofolate + ammonium + dihydrolipoamide  (mitochondrion)
   Genes: OLD_sce_YAL044C and Hanpo2_15592 and Hanpo2_91309 and Hanpo2_15589

19. glycine-cleavage complex (lipoamide) (r_0505), EC 1.2.4.2, 1.4.4.2, 1.8.1.4, 2.1.2.10, 2.3.1.61
   dihydrolipoamide + NAD -> H+ + lipoamide + NADH  (mitochondrion)
   Genes: (OLD_sce_YAL044C and Hanpo2_15592 and Hanpo2_91309 and Hanpo2_15589) or (Hanpo2_17478 and Hanpo2_91309 and Hanpo2_17421)

20. oxoglutarate dehydrogenase (lipoamide) (r_0832), EC 1.2.4.2, 1.8.1.4, 2.3.1.61
   2-oxoglutarate + H+ + lipoamide -> carbon dioxide + S(8)-succinyldihydrolipoamide  (mitochondrion)
   Genes: Hanpo2_17478 and Hanpo2_91309 and Hanpo2_17421
   Evidence: PMID 10224250

21. oxoglutarate dehydrogenase (dihydrolipoamide S-succinyltransferase) (r_0831), EC 1.2.4.2, 1.8.1.4, 2.3.1.61
   coenzyme A + S(8)-succinyldihydrolipoamide -> dihydrolipoamide + succinyl-CoA  (mitochondrion)
   Genes: Hanpo2_17478 and Hanpo2_91309 and Hanpo2_17421
   Evidence: PMID 2178788

22. glycine-cleavage complex (lipoylprotein) (r_0506), EC 1.4.4.2, 1.8.1.4, 2.1.2.10
   H+ + L-glycine + lipoylprotein -> carbon dioxide + S(8)-aminomethyldihydrolipoylprotein  (mitochondrion)
   Genes: OLD_sce_YAL044C and Hanpo2_15592 and Hanpo2_91309 and Hanpo2_15589

23. glycine-cleavage complex (lipoylprotein) (r_0507), EC 1.4.4.2, 1.8.1.4, 2.1.2.10
   S(8)-aminomethyldihydrolipoylprotein + THF -> 5,10-methylenetetrahydrofolate + ammonium + dihydrolipoylprotein  (mitochondrion)
   Genes: OLD_sce_YAL044C and Hanpo2_15592 and Hanpo2_91309 and Hanpo2_15589

24. glycine-cleavage complex (lipoylprotein) (r_0508), EC 1.4.4.2, 1.8.1.4, 2.1.2.10
   dihydrolipoylprotein + NAD -> H+ + lipoylprotein + NADH  (mitochondrion)
   Genes: OLD_sce_YAL044C and Hanpo2_15592 and Hanpo2_91309 and Hanpo2_15589

25. L-allo-threonine aldolase (r_0675), EC 4.1.2.48
   L-allothreonine -> acetaldehyde + L-glycine  (cytoplasm)
   Genes: Hanpo2_16983 or Hanpo2_45989
   Evidence: PMID 9151955

26. L-threonine deaminase (r_0693), EC 4.3.1.19
   L-threonine -> 2-oxobutanoate + ammonium  (mitochondrion)
   Genes: Hanpo2_15860
   Evidence: PMID 3289762

27. phosphoglycerate dehydrogenase (r_0891), EC 1.1.1.399, 1.1.1.95
   3-phosphonato-D-glycerate(3-) + NAD -> 3-phospho-hydroxypyruvate + H+ + NADH  (cytoplasm)
   Genes: Hanpo2_17060 or OLD_rhto_RHTO_07093
   Evidence: PMID 12525494

28. phosphoserine transaminase (r_0918), EC 2.6.1.52
   3-phospho-hydroxypyruvate + L-glutamate -> 2-oxoglutarate + 3-phospho-serine  (cytoplasm)
   Genes: Hanpo2_87507
   Evidence: PMID 8017107

29. phosphoserine phosphatase (L-serine) (r_0917), EC 3.1.3.3
   3-phospho-serine + H2O -> L-serine + phosphate  (cytoplasm)
   Genes: Hanpo2_15453
   Evidence: PMID 1326413

30. cystathionine beta-synthase (r_0309), EC 4.2.1.22
   L-homocysteine + L-serine -> H2O + L-cystathionine  (cytoplasm)
   Genes: Hanpo2_103496 or Hanpo2_23954
   Evidence: PMID 10766767

31. cystathionine g-lyase (r_0310), EC 4.4.1.1
   H2O + L-cystathionine -> 2-oxobutanoate + ammonium + L-cysteine  (cytoplasm)
   Genes: Hanpo2_47169 or OLD_rhto_RHTO_01498
   Evidence: PMID 1577698

32. O-succinylhomoserine lyase (L-cysteine) (r_0815), EC 4.4.1.1
   L-cysteine + O-succinyl-L-homoserine <-> H+ + L-cystathionine + succinate  (cytoplasm)
   Genes: Hanpo2_15783 or Hanpo2_47169 or OLD_rhto_RHTO_01498
   Evidence: PMID 8511969

33. tryptophan synthase (indoleglycerol phosphate) (r_1055), EC 4.2.1.20
   1-C-(indol-3-yl)glycerol 3-phosphate + L-serine -> glyceraldehyde 3-phosphate + H2O + L-tryptophan  (cytoplasm)
   Genes: Hanpo2_17363
   Evidence: PMID 6342605

34. phosphoglycerate mutase (r_0893), EC 5.4.2.11
   3-phosphonato-D-glycerate(3-) <-> 2-phospho-D-glyceric acid  (cytoplasm)
   Genes: Hanpo2_11645 or Hanpo2_15189 or Hanpo2_82924 or OLD_rhto_RHTO_04793
   Evidence: PMID 3033435

35. pyruvate dehydrogenase (r_0961), EC 1.2.4.1, 1.8.1.4, 2.3.1.12
   coenzyme A + NAD + pyruvate -> acetyl-CoA + carbon dioxide + NADH  (mitochondrion)
   Genes: (Hanpo2_15670 and Hanpo2_16822 and Hanpo2_91309 and Hanpo2_16409 and Hanpo2_15951) or OLD_rhto_RHTO_03059
   Evidence: PMID 8433986

36. tetrahydrofolate aminomethyltransferase (r_1030), EC 1.4.4.2, 1.8.1.4, 2.1.2.10
   5,10-methenyl-THF + H2O -> 5-formyltetrahydrofolic acid + H+  (mitochondrion)
   Genes: OLD_sce_YAL044C and Hanpo2_15592 and Hanpo2_91309 and Hanpo2_15589

37. sedoheptulose bisphosphatase (r_2126), EC 3.1.3.37
   sedoheptulose 1,7-bisphosphate -> phosphate + sedoheptulose 7-phosphate  (cytoplasm)
   Genes: Hanpo2_98346
   Evidence: PMID 21663798, 22672422